Reactions of EC class 1.14.18 outside named pathways (BKMS-react)

1. 4,4-dimethyl-5alpha-cholest-7-en-3beta-ol + 6 ferrocytochrome b5 + 3 O2 + 6 H+ = 3beta-hydroxy-4beta-methyl-5alpha-cholest-7-ene-4alpha-carboxylate + 6 ferricytochrome b5 + 4 H2O
   enzyme: 4alpha-methylsterol monooxygenase (EC 1.14.18.9)
   note: natural substrates, protein
   ids: MetaCyc RXN-13188; BRENDA BR29150
2. 3beta-hydroxy-4beta-methyl-5alpha-cholest-7-ene-4alpha-carbaldehyde + 2 ferrocytochrome b5 + O2 + 2 H+ = 3beta-hydroxy-4beta-methyl-5alpha-cholest-7-ene-4alpha-carboxylate + 2 ferricytochrome b5 + H2O
   enzyme: 4alpha-methylsterol monooxygenase (EC 1.14.18.9)
   note: the last step of three-step reaction (see R10057, R04501+R05733+R05734); natural substrates, protein
   ids: KEGG R05734; MetaCyc RXN-6269; BRENDA BR52138
3. 4alpha-(hydroxymethyl)-4beta,14alpha-dimethyl-9beta,19-cyclo-5alpha-ergost-24(241)-en-3beta-ol + 2 ferrocytochrome b5 + O2 + 2 H+ = 4alpha-formyl-4beta,14alpha-dimethyl-9beta,19-cyclo-5alpha-ergost-24(241)-en-3beta-ol + 2 ferricytochrome b5 + 2 H2O
   enzyme: plant 4,4-dimethylsterol C-4alpha-methyl-monooxygenase (EC 1.14.18.10)
   note: natural substrates, protein
   ids: MetaCyc RXN-11925; BRENDA BR52725
4. 24-methylidenelophenol + 2 ferrocytochrome b5 + O2 + 2 H+ = 4alpha-(hydroxymethyl)ergosta-7,24(241)-dien-3beta-ol + 2 ferricytochrome b5 + H2O
   enzyme: plant 4alpha-monomethylsterol monooxygenase (EC 1.14.18.11)
   note: natural substrates, protein
   ids: MetaCyc RXN-11930; BRENDA BR52728
5. 4alpha-(hydroxymethyl)ergosta-7,24(241)-dien-3beta-ol + 2 ferrocytochrome b5 + O2 + 2 H+ = 4alpha-formylergosta-7,24(241)-dien-3beta-ol + 2 ferricytochrome b5 + 2 H2O
   enzyme: plant 4alpha-monomethylsterol monooxygenase (EC 1.14.18.11)
   note: natural substrates, protein
   ids: MetaCyc RXN-11931; BRENDA BR52729
6. a [histone H3]-N6,N6,N6-trimethyl-L-lysine27 + 2-oxoglutarate + O2 = a [histone H3]-N6,N6-dimethyl-L-lysine27 + succinate + formaldehyde + CO2
   enzyme: 5,6-dihydroxyindole-2-carboxylic acid oxidase (EC 1.14.18.B1)
   note: natural substrates, protein
   ids: MetaCyc RXN-20624; BRENDA BR52792,BS449033
7. a 1-acyl-2-oleoyl-sn-glycero-3-phosphocholine + 2 ferrocytochrome b5 + O2 + 2 H+ = a 1-acyl-2-[(12R)-12-hydroxyoleoyl]-sn-glycero-3-phosphocholine + 2 ferricytochrome b5 + H2O
   enzyme: phosphatidylcholine 12-monooxygenase (EC 1.14.18.4)
   note: natural substrates, protein
   ids: BRENDA BR40427
8. methane + quinol + O2 = methanol + quinone + H2O
   enzyme: methane monooxygenase (particulate) (EC 1.14.18.3)
   note: natural substrates
   ids: BRENDA BR49604
9. 24-methylidenecycloartanol + 2 ferrocytochrome b5 + O2 + 2 H+ = 4alpha-(hydroxymethyl)-4beta,14alpha-dimethyl-9beta,19-cyclo-5alpha-ergost-24(241)-en-3beta-ol + 2 ferricytochrome b5 + H2O
   enzyme: plant 4,4-dimethylsterol C-4alpha-methyl-monooxygenase (EC 1.14.18.10)
   note: natural substrates, protein
   ids: MetaCyc RXN-11926; BRENDA BR52724
10. 4alpha-formyl-4beta,14alpha-dimethyl-9beta,19-cyclo-5alpha-ergost-24(241)-en-3beta-ol + 2 ferrocytochrome b5 + O2 + 2 H+ = 3beta-hydroxy-4beta,14alpha-dimethyl-9beta,19-cyclo-5alpha-ergost-24(241)-en-4alpha-carboxylate + 2 ferricytochrome b5 + H2O
   enzyme: plant 4,4-dimethylsterol C-4alpha-methyl-monooxygenase (EC 1.14.18.10)
   note: natural substrates, protein
   ids: MetaCyc RXN-11927; BRENDA BR52726
11. 4alpha-formylergosta-7,24(241)-dien-3beta-ol + 2 ferrocytochrome b5 + O2 + 2 H+ = 3beta-hydroxyergosta-7,24(241)-dien-4alpha-carboxylate + 2 ferricytochrome b5 + H2O
   enzyme: plant 4alpha-monomethylsterol monooxygenase (EC 1.14.18.11)
   note: natural substrates, protein
   ids: MetaCyc RXN-11932; BRENDA BR52730
12. 2',4,4',6'-tetrahydroxychalcone + O2 = aureusidin + H2O
   enzyme: tyrosinase (EC 1.14.18.1)
   note: natural substrates
   ids: KEGG R07224; BRENDA BS359437
13. Eriodictyol chalcone + Oxygen <=> Bracteatin + H2O
   enzyme: tyrosinase (EC 1.14.18.1)
   note: natural substrates
   ids: KEGG R08005; BRENDA BS442140
14. 4,4-Dimethyl-5alpha-cholest-7-en-3beta-ol + 2 Ferrocytochrome b5 + Oxygen + 2 H+ <=> 4alpha-Hydroxymethyl-4beta-methyl-5alpha-cholest-7-en-3beta-ol + 2 Ferricytochrome b5 + H2O
   enzyme: 4alpha-methylsterol monooxygenase (EC 1.14.18.9)
   note: the first step of three-step reaction (see R10057, R04501+R05733+R05734); Requires cytochrome b5. Catalyzes 3 successive oxidations of 4,4-dimethyl-5α-cholest-7-en-3β-ol. Also acts on 4α-methyl-5α-cholest-7-en-3β-ol. The sterol can be based on cycloartenol as well as lanosterol. Formerly EC 1.14.99.16.; natural substrates, protein
   ids: KEGG R04501; MetaCyc 1.14.13.72-RXN
15. (2R)-2-Hydroxy fatty acid + Oxygen <=> Fatty acid + H2O + CO2
   enzyme: 2-hydroxy fatty acid dioxygenase (EC 1.14.18.12)
   note: natural substrates
   ids: MetaCyc RXN-21180
16. 4alpha-Hydroxymethyl-4beta-methyl-5alpha-cholest-7-en-3beta-ol + 2 Ferrocytochrome b5 + Oxygen + 2 H+ <=> 3beta-Hydroxy-4beta-methyl-5alpha-cholest-7-ene-4alpha-carbaldehyde + 2 Ferricytochrome b5 + 2 H2O
   enzyme: 4alpha-methylsterol monooxygenase (EC 1.14.18.9)
   note: the second step of three-step reaction (see R10057, R04501+R05733+R05734); natural substrates, protein
   ids: KEGG R05733; MetaCyc RXN-6271
17. CMP-N-acetylneuraminate + NADH + O2 = CMP-N-glycoloylneuraminate + NAD+ + H2O
   enzyme: CMP-N-acetylneuraminate monooxygenase (EC 1.14.18.2)
   note: natural substrates
   ids: SABIO-RK 1374; BRENDA BS355961
18. 7alpha-hydroxycholest-4-en-3-one + NADPH + H+ + O2 = 7alpha,12alpha-dihydroxycholest-4-en-3-one + NADP+ + H2O
   enzyme: 7alpha-hydroxycholest-4-en-3-one 12alpha-hydroxylase (EC 1.14.18.8)
   note: natural substrates
   ids: SABIO-RK 4471; BRENDA BS375015
19. 4-Coumarate + Oxygen + Caffeate <=> Caffeate + H2O + Caffeoquinone
   enzyme: tyrosinase (EC 1.14.18.1)
   note: natural substrates
   ids: KEGG R02950
20. Lathosterol + CO2 + 4 H2O + 3 NADP+ <=> Methostenol + 3 Oxygen + 3 NADPH + 3 H+
   enzyme: 4alpha-methylsterol monooxygenase (EC 1.14.18.9)
   note: methylsterol demethylase 1.14.18.9 + 1.1.1.170 + 1.1.1.270   multi-step reaction; natural substrates, multi-step reaction
   ids: KEGG R04328
21. (S)-N-Methylcoclaurine + Oxygen + Reduced acceptor <=> 3'-Hydroxy-N-methyl-(S)-coclaurine + H2O + Acceptor
   enzyme: tyrosinase (EC 1.14.18.1)
   note: Ref:1. Meth Enzymol 1987; 142: 165-169; natural substrates, generic
   ids: KEGG R04693
22. oleoyl-CoA + ferrocytochrome b5 + dioxygen + H+ = ricinoleoyl-CoA + ferricytochrome b5 + H2O
   enzyme: phosphatidylcholine 12-monooxygenase (EC 1.14.18.4)
   note: natural substrates, protein
   ids: MetaCyc RXN-14487
23. butane + electron-transfer quinol + dioxygen = (2R)-butan-2-ol + electron-transfer quinone + H2O
   enzyme: methane monooxygenase (particulate) (EC 1.14.18.3)
   note: The particulate methane monooxygenaseof |FRAME: TAX-595536| is enantiospecific when acting on butane and pentane, and produces mostly the (2R) diastereomers |CITS: [21744144]|.; natural substrates
   ids: MetaCyc RXN-17664
24. pentane + electron-transfer quinol + dioxygen = (2R)-pentan-2-ol + electron-transfer quinone + H2O
   enzyme: methane monooxygenase (particulate) (EC 1.14.18.3)
   note: The particulate methane monooxygenaseof |FRAME: TAX-595536| is enantiospecific when acting on butane and pentane, and produces mostly the (2R) diastereomers |CITS: [21744144]|.; natural substrates
   ids: MetaCyc RXN-17665
25. (2E)-3-(4-hydroxyphenyl)-2-isocyanoprop-2-enoate + dioxygen + H+ = paerucumarin + H2O
   enzyme:  (EC 1.14.18.M1)
   note: natural substrates
   ids: MetaCyc RXN-19271
26. larreatricin + O2 = 3'-hydroxy-larreatricin
   enzyme: tyrosinase (EC 1.14.18.1)
   note: natural substrates
   ids: BRENDA BS442454
27. larreatricin + O2 = 3-hydroxy-larreatricin
   enzyme: tyrosinase (EC 1.14.18.1)
   note: natural substrates
   ids: BRENDA BS442455
28. 3'-hydroxy-larreatricin + O2 = 3,3'-dihydroxylarreatricin
   enzyme: tyrosinase (EC 1.14.18.1)
   note: natural substrates
   ids: BRENDA BS442170
29. 3-hydroxy-larreatricin + O2 = 3,3'-dihydroxylarreatricin
   enzyme: tyrosinase (EC 1.14.18.1)
   note: natural substrates
   ids: BRENDA BS442191
30. 2-hydroxypalmitic acid + O2 = pentadecanoic acid + H2O + CO2
   enzyme: 2-hydroxy fatty acid dioxygenase (EC 1.14.18.12)
   note: natural substrates
   ids: BRENDA BS448375
31. histone H3 N6,N6-dimethyl-L-lysine27 + 2-oxoglutarate + O2 = histone H3 N6-methyl-L-lysine27 + succinate + formaldehyde + CO2
   enzyme: 5,6-dihydroxyindole-2-carboxylic acid oxidase (EC 1.14.18.B1)
   note: natural substrates
   ids: BRENDA BS442426
32. a (2R)-2-hydroxy Cn-fatty acid + O2 = a Cn-1-fatty acid + H2O + CO2
   enzyme: 2-hydroxy fatty acid dioxygenase (EC 1.14.18.12)
   note: natural substrates, generic
   ids: BRENDA BR53025
33. D-tyrosine + O2 = dopaquinone + H2O
   enzyme: tyrosinase (EC 1.14.18.1)
   note: natural substrates
   ids: BRENDA BS427423
34. DL-tyrosine + O2 = dopaquinone + H2O
   enzyme: tyrosinase (EC 1.14.18.1)
   note: natural substrates
   ids: BRENDA BS442382
35. 24-methylidenecycloartanol + NADPH + O2 + H+ = cycloeucalenol + NADP+ + H2O
   enzyme: plant 4,4-dimethylsterol C-4alpha-methyl-monooxygenase (EC 1.14.18.10)
   note: natural substrates
   ids: BRENDA BS446038
36. cis-oleic acid + reduced acceptor + O2 = ricinoleic acid + acceptor + H2O
   enzyme: phosphatidylcholine 12-monooxygenase (EC 1.14.18.4)
   note: natural substrates, generic
   ids: BRENDA BS288408
37. oleic acid esterified to membrane lipid phosphatidylcholine + reduced acceptor + H+ + O2 = hydroxy fatty acids in triacylglycerol + acceptor + H2O
   enzyme: phosphatidylcholine 12-monooxygenase (EC 1.14.18.4)
   note: natural substrates, generic
   ids: BRENDA BS402807
38. methane + reduced acceptor + H* + O2 = methanol + acceptor + H2O
   enzyme: methane monooxygenase (particulate) (EC 1.14.18.3)
   note: natural substrates, generic
   ids: BRENDA BS448353
39. 4,4-dimethyl-zymosterol + reduced acceptor + O2 = 4-hydroxymethyl,4-methyl-zymosterol + acceptor + H2O
   enzyme: 4alpha-methylsterol monooxygenase (EC 1.14.18.9)
   note: natural substrates, generic
   ids: BRENDA BS386136
40. oleate + ferrocytochrome P-450 + H+ + O2 = 12-hydroxy-oleate + ferricytochrome P-450 + H2O
   enzyme: phosphatidylcholine 12-monooxygenase (EC 1.14.18.4)
   note: natural substrates
   ids: BRENDA BS394940
41. 4beta-hydroxymethyl-4alpha-methyl-5alpha-cholest-7-en-3beta-ol + a ferrocytochrome + O2 = 3beta-hydroxy-4beta-methyl-5alpha-cholest-7-ene-4alpha-carbaldehyde + a ferricytochrome + H2O
   enzyme: plant 4,4-dimethylsterol C-4alpha-methyl-monooxygenase (EC 1.14.18.10); plant 4alpha-monomethylsterol monooxygenase (EC 1.14.18.11); 4alpha-methylsterol monooxygenase (EC 1.14.18.9)
   note: natural substrates, protein
   ids: BRENDA BS375008
42. methane + duroquinol + O2 = methanol + duroquinone + H2O
   enzyme: methane monooxygenase (particulate) (EC 1.14.18.3)
   note: natural substrates
   ids: BRENDA BS389158
43. 24-methylidenecycloartanol + 6 ferrocytochrome b5 + 3 O2 + 6 H+ = 3beta-hydroxy-4beta,14alpha-dimethyl-9beta,19-cyclo-5alpha-ergost-24(241)-ene-4alpha-carboxylate + 6 ferricytochrome b5 + 4 H2O
   enzyme: plant 4,4-dimethylsterol C-4alpha-methyl-monooxygenase (EC 1.14.18.10)
   note: natural substrates
   ids: BRENDA BS446037
44. 1-acyl-2-oleoyl-sn-glycero-3-phosphocholine + ferrocytochrome b5 + O2 = 1-acyl-2-[(S)-12-hydroxyoleoyl]-sn-glycero-3-phosphocholine + ferricytochrome b5 + H2O
   enzyme: phosphatidylcholine 12-monooxygenase (EC 1.14.18.4)
   note: natural substrates, generic
   ids: BRENDA BS288407
45. 4beta-hydroxymethyl-4alpha-methyl-5alpha-cholest-7-en-3beta-ol + 2 ferrocytochrome b5 + O2 + 2 H+ = 3beta-hydroxy-4beta-methyl-5alpha-cholest-7-ene-4alpha-carbaldehyde + 2 ferricytochrome b5 + 2 H2O
   enzyme: 4alpha-methylsterol monooxygenase (EC 1.14.18.9)
   note: natural substrates
   ids: BRENDA BR29149
46. 4,4-dimethyl-5alpha-cholest-7-en-3beta-ol + 2 ferrocytochrome b5 + O2 + 2 H+ = 4beta-hydroxymethyl-4alpha-methyl-5alpha-cholest-7-en-3beta-ol + 2 ferricytochrome b5 + H2O
   enzyme: 4alpha-methylsterol monooxygenase (EC 1.14.18.9)
   note: natural substrates
   ids: BRENDA BR29148
47. 3beta-hydroxy-4beta-methyl-5alpha-cholest-7-ene-4alpha-carbaldehyde + a ferrocytochrome + O2 = 3beta-hydroxy-4beta-methyl-5alpha-cholest-7-ene-4alpha-carboxylate + a ferricytochrome + H2O
   enzyme: plant 4,4-dimethylsterol C-4alpha-methyl-monooxygenase (EC 1.14.18.10); plant 4alpha-monomethylsterol monooxygenase (EC 1.14.18.11); 4alpha-methylsterol monooxygenase (EC 1.14.18.9)
   note: natural substrates, protein
   ids: BRENDA BS375003
48. 4,4-dimethyl-5alpha-cholest-7-en-3beta-ol + a ferrocytochrome + O2 = 4beta-hydroxymethyl-4alpha-methyl-5alpha-cholest-7-en-3beta-ol + a ferricytochrome + H2O
   enzyme: plant 4,4-dimethylsterol C-4alpha-methyl-monooxygenase (EC 1.14.18.10); plant 4alpha-monomethylsterol monooxygenase (EC 1.14.18.11); 4alpha-methylsterol monooxygenase (EC 1.14.18.9)
   note: natural substrates, protein
   ids: BRENDA BS375005